Curated chemical-gene interactions, Comparative Toxicogenomics Database
Organism: Danio rerio

Effects on cell and tissue processes:
- [1-Methyl-4-phenyl-1,2,3,6-tetrahydropyridine affects heterocycle metabolic process] which results in decreased abundance of the compound, in Embryo, Nonmammalian (PMID 38925209)
- nicotinamide-beta-riboside inhibits the reaction [[1-Methyl-4-phenyl-1,2,3,6-tetrahydropyridine affects heterocycle metabolic process] which results in decreased abundance of the compound], in Embryo, Nonmammalian (PMID 38925209)

Compound: isonicotinamide (MeSH C027681)
